# UreR regulon

Organism: Acidovorax avenae subsp. citrulli AAC00-1
Source: RegPrecise 3
Regulator type: Transcription factor
Size: 6 genes in 1 operons
Method: comparative genomics reconstruction; positions are relative to the first gene's start codon

Regulated operons:
Operon ureR-ureA-ureB-ureC-ureD-ureH
  Site: ACTGGTCTGACCTGT at -38 (score 5.3)
  ureR (Aave_0212): Transcriptional regulator, GntR family
  ureA (Aave_0211): Amino acid ABC transporter, periplasmic substrate-binding protein
  ureB (Aave_0210): Amino acid ABC transporter, permease protein
  ureC (Aave_0209): Amino acid ABC transporter, permease protein
  ureD (Aave_0208): Amino acid ABC transporter, ATP-binding protein
  ureH (Aave_0207): Ureidoglycolate hydrolase (EC 3.5.3.19)

Regulator family: GntR/Others
Regulator locus tag: Aave_0212
Regulog: UreR - Comamonadaceae
